cholinesterase
KEGG ortholog K01050
Symbol: BCHE
EC: 3.1.1.8

[Diseases]
Butyrylcholinesterase deficiency (H02432)

[Functional classification]
KEGG Orthology (KO) > Not Included in Pathway or Brite > Unclassified: metabolism > Enzymes with EC numbers
Enzymes > 3. Hydrolases > 3.1  Acting on ester bonds > 3.1.1  Carboxylic-ester hydrolases > 3.1.1.8  cholinesterase

[Genes in model organisms]
Homo sapiens (human): BCHE
Mus musculus (house mouse): Bche
Caenorhabditis elegans (nematode): ace-3
Rattus norvegicus (rat): Bche

[Cross-references]
GO: 0004104

[References]
Rachinsky TL et al. Molecular cloning of mouse acetylcholinesterase: tissue distribution of alternatively spliced mRNA species. Neuron 5:317-27 (1990) PMID:2400605
Girard E et al. Butyrylcholinesterase and the control of synaptic responses in acetylcholinesterase knockout mice. Life Sci 80:2380-5 (2007) doi:10.1016/j.lfs.2007.03.011
